SF1 (Homo sapiens): relations recorded in Comparative Toxicogenomics Database
Pathway Commons computed the links between genes from records about chemicals. Many just mean that two genes share a chemical or a treatment in the cited papers.

SF1 controls expression of HDAC1 [PMID 34454011].
SF1 has its expression controlled by INS [PMID 28628672].
SF1 has its state changed by ADIPOQ [PMID 19081562, 27156127]; AKR1C3 [PMID 19010312, 20036328, 27156127]; BMP15 [PMID 22366471, 27156127]; BMP2 [PMID 23313114, 27156127]; CGA [PMID 19501113, 20378682, 22451503, 27156127]; CGB3 [PMID 8263139, 18191855, 19368227, 20130263, 22429990, 22461451 and 2 more]; CGB5 [PMID 8263139, 18191855, 19368227, 20130263, 22429990, 22461451 and 2 more]; CGB8 [PMID 8263139, 18191855, 19368227, 20130263, 22429990, 22461451 and 2 more]; COMT [PMID 15288375, 27156127]; CYP19A1 [PMID 9435150, 16024248, 16030167, 16054388, 16569475, 21259292 and 4 more]; CYP1A1 [PMID 27156127, 31374317]; CYP2C19 [PMID 9714305, 27156127]; ESR1 [PMID 16061840, 27156127]; ESRRA [PMID 20351196, 27156127]; FGF8 [PMID 27156127]; FGF9 [PMID 22798350, 27156127]; FSHB [PMID 8263139, 17028438, 18535249, 19081562, 19501113, 22067323 and 12 more]; GDF9 [PMID 22366471, 27156127]; HSD17B1 [PMID 16054388, 18855374, 27156127]; HSD17B12 [PMID 16166196, 17280614, 17641292, 27156127]; HSD17B2 [PMID 16054388, 27156127]; HSD17B4 [PMID 16054388, 27156127]; HSD17B7 [PMID 16054388, 27156127]; IGF1 [PMID 17656051, 19081562, 21239528, 21315524, 22798350, 23152920 and 2 more]; IGF2 [PMID 24055520, 27156127].
SF1 has its state changed by LHB [PMID 8263139, 19394185, 23433069, 27156127]; NAMPT [PMID 23315983, 27156127]; OGA; PRL [PMID 2943108, 12650681, 27156127]; SULT1E1 [PMID 27156127]; TGFB1 [PMID 18635743, 27156127]; TNF [PMID 16030167, 27156127].
SF1 is affected by (+)-catechin [PMID 15465739]; (-)-epigallocatechin 3-gallate [PMID 22079256]; 14-Deoxy-11,12-didehydroandrographolide [PMID 22101062]; 17beta-estradiol [PMID 27156127, 31614463]; 17beta-hydroxy-5alpha-androstan-3-one [PMID 29556062]; 2-methylcholine [PMID 21179406]; 3-isobutyl-1-methyl-7H-xanthine [PMID 28628672]; 4,4'-sulfonyldiphenol [PMID 28628672, 31601247, 34186270]; 8-Br-cAMP [PMID 22079614]; Enterolactone [PMID 19167446]; FR900359 [PMID 37730182]; Selenium [PMID 19244175]; Vitamin E [PMID 19244175]; acrolein [PMID 32699268]; alpha-pinene [PMID 32699268]; artenimol; benzatropine [PMID 34122009]; benzo[a]pyrene [PMID 27901495]; bis(2-chloroethyl) sulfide [PMID 19845377]; bis(2-ethylhexyl) phthalate [PMID 31163220]; bisphenol A [PMID 21786754, 28628672, 30903817]; caffeine [PMID 35688186]; cisplatin [PMID 27392435, 27594783]; copper(II) sulfate [PMID 19549813]; cortisol [PMID 34454011].
SF1 is affected by coumestrol [PMID 19167446]; dexamethasone [PMID 28628672]; dicrotophos [PMID 28302478]; doxorubicin [PMID 29803840]; enzyme inhibitor [PMID 23301498]; hydralazine [PMID 17183730]; hydrogen peroxide [PMID 12419474]; hydroxyflutamide [PMID 29556062]; indometacin [PMID 28628672]; ivermectin [PMID 32959892]; methylparaben [PMID 31745603]; mifepristone [PMID 34454011]; ozone [PMID 32699268, 35430440]; potassium chromate [PMID 22079256]; ribonucleotide; silicon dioxide [PMID 25895662]; tert-butyl hydroperoxide [PMID 12419474]; triadimefon [PMID 26705709]; valproic acid [PMID 17183730]; volatile organic compound [PMID 32699268].
SF1 is in a complex with ESR1.